2,4,5,2',4',5'-hexachlorobiphenyl (part 9 of 20)
Mus musculus, Comparative Toxicogenomics Database, MeSH C014024

- [2,4,4'-trichlorobiphenyl co-treated with 2,5,2',5'-tetrachlorobiphenyl co-treated with 2,4,5,2',5'-pentachlorobiphenyl co-treated with 2,2',3',4,4',5-hexachlorobiphenyl co-treated with 2,4,5,2',4',5'-hexachlorobiphenyl co-treated with PCB 180] results in decreased expression of HNF4G mRNA (PMID 25510870)
- [2,4,4'-trichlorobiphenyl co-treated with 2,5,2',5'-tetrachlorobiphenyl co-treated with 2,4,5,2',5'-pentachlorobiphenyl co-treated with 2,2',3',4,4',5-hexachlorobiphenyl co-treated with 2,4,5,2',4',5'-hexachlorobiphenyl co-treated with PCB 180] results in increased expression of HNRNPDL mRNA (PMID 25510870)
- [2,4,4'-trichlorobiphenyl co-treated with 2,5,2',5'-tetrachlorobiphenyl co-treated with 2,4,5,2',5'-pentachlorobiphenyl co-treated with 2,2',3',4,4',5-hexachlorobiphenyl co-treated with 2,4,5,2',4',5'-hexachlorobiphenyl co-treated with PCB 180] results in decreased expression of HOXA11OS mRNA (PMID 25510870)
- [2,4,4'-trichlorobiphenyl co-treated with 2,5,2',5'-tetrachlorobiphenyl co-treated with 2,4,5,2',5'-pentachlorobiphenyl co-treated with 2,2',3',4,4',5-hexachlorobiphenyl co-treated with 2,4,5,2',4',5'-hexachlorobiphenyl co-treated with PCB 180] results in decreased expression of HOXD1 mRNA (PMID 25510870)
- [2,4,4'-trichlorobiphenyl co-treated with 2,5,2',5'-tetrachlorobiphenyl co-treated with 2,4,5,2',5'-pentachlorobiphenyl co-treated with 2,2',3',4,4',5-hexachlorobiphenyl co-treated with 2,4,5,2',4',5'-hexachlorobiphenyl co-treated with PCB 180] results in decreased expression of HPCAL4 mRNA (PMID 25510870)
- [2,4,4'-trichlorobiphenyl co-treated with 2,5,2',5'-tetrachlorobiphenyl co-treated with 2,4,5,2',5'-pentachlorobiphenyl co-treated with 2,2',3',4,4',5-hexachlorobiphenyl co-treated with 2,4,5,2',4',5'-hexachlorobiphenyl co-treated with PCB 180] results in decreased expression of HRH3 mRNA (PMID 25510870)
- [2,4,4'-trichlorobiphenyl co-treated with 2,5,2',5'-tetrachlorobiphenyl co-treated with 2,4,5,2',5'-pentachlorobiphenyl co-treated with 2,2',3',4,4',5-hexachlorobiphenyl co-treated with 2,4,5,2',4',5'-hexachlorobiphenyl co-treated with PCB 180] results in decreased expression of HS3ST1 mRNA (PMID 25510870)
- [2,4,4'-trichlorobiphenyl co-treated with 2,5,2',5'-tetrachlorobiphenyl co-treated with 2,4,5,2',5'-pentachlorobiphenyl co-treated with 2,2',3',4,4',5-hexachlorobiphenyl co-treated with 2,4,5,2',4',5'-hexachlorobiphenyl co-treated with PCB 180] results in decreased expression of HS3ST2 mRNA (PMID 25510870)
- [Tetrachlorodibenzodioxin co-treated with 2,4,5,2',4',5'-hexachlorobiphenyl co-treated with Diethylhexyl Phthalate co-treated with bisphenol A co-treated with Dietary Fats co-treated with Dietary Sucrose] results in decreased expression of HSD11B1 mRNA (PMID 32784060)
- [Tetrachlorodibenzodioxin co-treated with 2,4,5,2',4',5'-hexachlorobiphenyl co-treated with Diethylhexyl Phthalate co-treated with bisphenol A] results in decreased expression of HSD11B1 mRNA (PMID 32784060)
- [2,4,4'-trichlorobiphenyl co-treated with 2,5,2',5'-tetrachlorobiphenyl co-treated with 2,4,5,2',5'-pentachlorobiphenyl co-treated with 2,2',3',4,4',5-hexachlorobiphenyl co-treated with 2,4,5,2',4',5'-hexachlorobiphenyl co-treated with PCB 180] results in increased expression of HSD11B2 mRNA (PMID 25510870)
- [Tetrachlorodibenzodioxin co-treated with 2,4,5,2',4',5'-hexachlorobiphenyl co-treated with Diethylhexyl Phthalate co-treated with bisphenol A] results in decreased expression of HSD17B7 mRNA (PMID 28433925)
- [Tetrachlorodibenzodioxin co-treated with 2,4,5,2',4',5'-hexachlorobiphenyl co-treated with Diethylhexyl Phthalate co-treated with bisphenol A] results in decreased expression of HSD3B7 mRNA (PMID 28433925)
- [2,4,4'-trichlorobiphenyl co-treated with 2,5,2',5'-tetrachlorobiphenyl co-treated with 2,4,5,2',5'-pentachlorobiphenyl co-treated with 2,2',3',4,4',5-hexachlorobiphenyl co-treated with 2,4,5,2',4',5'-hexachlorobiphenyl co-treated with PCB 180] results in decreased expression of HSF3 mRNA (PMID 25510870)
- [bisphenol A co-treated with Tetrachlorodibenzodioxin co-treated with 2,4,5,2',4',5'-hexachlorobiphenyl co-treated with Diethylhexyl Phthalate] affects the reaction [[Dietary Fats co-treated with Sucrose] affects the expression of HSL mRNA] (PMID 25909471)
- 2,4,5,2',4',5'-hexachlorobiphenyl promotes the reaction [Tetrachlorodibenzodioxin results in increased expression of HTATIP2 mRNA] (PMID 21851831)
- [2,4,4'-trichlorobiphenyl co-treated with 2,5,2',5'-tetrachlorobiphenyl co-treated with 2,4,5,2',5'-pentachlorobiphenyl co-treated with 2,2',3',4,4',5-hexachlorobiphenyl co-treated with 2,4,5,2',4',5'-hexachlorobiphenyl co-treated with PCB 180] results in decreased expression of HTR1B mRNA (PMID 25510870)
- [2,4,4'-trichlorobiphenyl co-treated with 2,5,2',5'-tetrachlorobiphenyl co-treated with 2,4,5,2',5'-pentachlorobiphenyl co-treated with 2,2',3',4,4',5-hexachlorobiphenyl co-treated with 2,4,5,2',4',5'-hexachlorobiphenyl co-treated with PCB 180] results in decreased expression of HTR2C mRNA (PMID 25510870)
- [2,4,4'-trichlorobiphenyl co-treated with 2,5,2',5'-tetrachlorobiphenyl co-treated with 2,4,5,2',5'-pentachlorobiphenyl co-treated with 2,2',3',4,4',5-hexachlorobiphenyl co-treated with 2,4,5,2',4',5'-hexachlorobiphenyl co-treated with PCB 180] results in decreased expression of HTR4 mRNA (PMID 25510870)
- [2,4,4'-trichlorobiphenyl co-treated with 2,5,2',5'-tetrachlorobiphenyl co-treated with 2,4,5,2',5'-pentachlorobiphenyl co-treated with 2,2',3',4,4',5-hexachlorobiphenyl co-treated with 2,4,5,2',4',5'-hexachlorobiphenyl co-treated with PCB 180] results in increased expression of HUNK mRNA (PMID 25510870)
- [2,4,4'-trichlorobiphenyl co-treated with 2,5,2',5'-tetrachlorobiphenyl co-treated with 2,4,5,2',5'-pentachlorobiphenyl co-treated with 2,2',3',4,4',5-hexachlorobiphenyl co-treated with 2,4,5,2',4',5'-hexachlorobiphenyl co-treated with PCB 180] results in decreased expression of IAPP mRNA (PMID 25510870)
- [2,4,4'-trichlorobiphenyl co-treated with 2,5,2',5'-tetrachlorobiphenyl co-treated with 2,4,5,2',5'-pentachlorobiphenyl co-treated with 2,2',3',4,4',5-hexachlorobiphenyl co-treated with 2,4,5,2',4',5'-hexachlorobiphenyl co-treated with PCB 180] results in decreased expression of ICE2 mRNA (PMID 25510870)
- [Tetrachlorodibenzodioxin co-treated with 2,4,5,2',4',5'-hexachlorobiphenyl co-treated with Diethylhexyl Phthalate co-treated with bisphenol A] results in decreased expression of ID2 mRNA (PMID 28433925)
- [Tetrachlorodibenzodioxin co-treated with 2,4,5,2',4',5'-hexachlorobiphenyl co-treated with Diethylhexyl Phthalate co-treated with bisphenol A] results in decreased expression of IDI1 mRNA (PMID 28433925)
- [2,4,4'-trichlorobiphenyl co-treated with 2,5,2',5'-tetrachlorobiphenyl co-treated with 2,4,5,2',5'-pentachlorobiphenyl co-treated with 2,2',3',4,4',5-hexachlorobiphenyl co-treated with 2,4,5,2',4',5'-hexachlorobiphenyl co-treated with PCB 180] results in decreased expression of IFIH1 mRNA (PMID 25510870)
- [2,4,4'-trichlorobiphenyl co-treated with 2,5,2',5'-tetrachlorobiphenyl co-treated with 2,4,5,2',5'-pentachlorobiphenyl co-treated with 2,2',3',4,4',5-hexachlorobiphenyl co-treated with 2,4,5,2',4',5'-hexachlorobiphenyl co-treated with PCB 180] results in decreased expression of IFNA13 mRNA (PMID 25510870)
- 2,4,5,2',4',5'-hexachlorobiphenyl affects the reaction [NR1I2 protein affects the expression of IFT57 mRNA] (PMID 32352317)
- [2,4,4'-trichlorobiphenyl co-treated with 2,5,2',5'-tetrachlorobiphenyl co-treated with 2,4,5,2',5'-pentachlorobiphenyl co-treated with 2,2',3',4,4',5-hexachlorobiphenyl co-treated with 2,4,5,2',4',5'-hexachlorobiphenyl co-treated with PCB 180] results in decreased expression of IFT88OS mRNA (PMID 25510870)
- [2,4,4'-trichlorobiphenyl co-treated with 2,5,2',5'-tetrachlorobiphenyl co-treated with 2,4,5,2',5'-pentachlorobiphenyl co-treated with 2,2',3',4,4',5-hexachlorobiphenyl co-treated with 2,4,5,2',4',5'-hexachlorobiphenyl co-treated with PCB 180] results in increased expression of IGF1OS mRNA (PMID 25510870)
- [2,4,4'-trichlorobiphenyl co-treated with 2,5,2',5'-tetrachlorobiphenyl co-treated with 2,4,5,2',5'-pentachlorobiphenyl co-treated with 2,2',3',4,4',5-hexachlorobiphenyl co-treated with 2,4,5,2',4',5'-hexachlorobiphenyl co-treated with PCB 180] results in increased expression of IGFBPL1 mRNA (PMID 25510870)
- [2,4,4'-trichlorobiphenyl co-treated with 2,5,2',5'-tetrachlorobiphenyl co-treated with 2,4,5,2',5'-pentachlorobiphenyl co-treated with 2,2',3',4,4',5-hexachlorobiphenyl co-treated with 2,4,5,2',4',5'-hexachlorobiphenyl co-treated with PCB 180] results in decreased expression of IGKV6-20 mRNA (PMID 25510870)
- [2,4,4'-trichlorobiphenyl co-treated with 2,5,2',5'-tetrachlorobiphenyl co-treated with 2,4,5,2',5'-pentachlorobiphenyl co-treated with 2,2',3',4,4',5-hexachlorobiphenyl co-treated with 2,4,5,2',4',5'-hexachlorobiphenyl co-treated with PCB 180] results in increased expression of IGSF10 mRNA (PMID 25510870)
- [2,4,4'-trichlorobiphenyl co-treated with 2,5,2',5'-tetrachlorobiphenyl co-treated with 2,4,5,2',5'-pentachlorobiphenyl co-treated with 2,2',3',4,4',5-hexachlorobiphenyl co-treated with 2,4,5,2',4',5'-hexachlorobiphenyl co-treated with PCB 180] results in increased expression of IGSF9 mRNA (PMID 25510870)
- [2,4,4'-trichlorobiphenyl co-treated with 2,5,2',5'-tetrachlorobiphenyl co-treated with 2,4,5,2',5'-pentachlorobiphenyl co-treated with 2,2',3',4,4',5-hexachlorobiphenyl co-treated with 2,4,5,2',4',5'-hexachlorobiphenyl co-treated with PCB 180] results in decreased expression of IGSF9B mRNA (PMID 25510870)
- [bisphenol A co-treated with Diethylhexyl Phthalate co-treated with Tetrachlorodibenzodioxin co-treated with 2,4,5,2',4',5'-hexachlorobiphenyl] affects the expression of IL10 mRNA (PMID 30722647)
- [bisphenol A co-treated with Diethylhexyl Phthalate co-treated with Tetrachlorodibenzodioxin co-treated with 2,4,5,2',4',5'-hexachlorobiphenyl] affects the reaction [[Dietary Sucrose co-treated with Dietary Fats] affects the expression of IL10 mRNA] (PMID 30722647)
- [2,4,4'-trichlorobiphenyl co-treated with 2,5,2',5'-tetrachlorobiphenyl co-treated with 2,4,5,2',5'-pentachlorobiphenyl co-treated with 2,2',3',4,4',5-hexachlorobiphenyl co-treated with 2,4,5,2',4',5'-hexachlorobiphenyl co-treated with PCB 180] results in decreased expression of IL17D mRNA (PMID 25510870)
- [2,4,4'-trichlorobiphenyl co-treated with 2,5,2',5'-tetrachlorobiphenyl co-treated with 2,4,5,2',5'-pentachlorobiphenyl co-treated with 2,2',3',4,4',5-hexachlorobiphenyl co-treated with 2,4,5,2',4',5'-hexachlorobiphenyl co-treated with PCB 180] results in decreased expression of IL17RB mRNA (PMID 25510870)
- [bisphenol A co-treated with Tetrachlorodibenzodioxin co-treated with 2,4,5,2',4',5'-hexachlorobiphenyl co-treated with Diethylhexyl Phthalate] affects the reaction [[Dietary Fats co-treated with Sucrose] affects the expression of IL1B mRNA] (PMID 25909471)
- [Dietary Sucrose co-treated with Dietary Fats co-treated with bisphenol A co-treated with Diethylhexyl Phthalate co-treated with Tetrachlorodibenzodioxin co-treated with 2,4,5,2',4',5'-hexachlorobiphenyl] affects the expression of IL1B mRNA (PMID 30722647)
- [2,4,4'-trichlorobiphenyl co-treated with 2,5,2',5'-tetrachlorobiphenyl co-treated with 2,4,5,2',5'-pentachlorobiphenyl co-treated with 2,2',3',4,4',5-hexachlorobiphenyl co-treated with 2,4,5,2',4',5'-hexachlorobiphenyl co-treated with PCB 180] results in decreased expression of IL1RAPL1 mRNA (PMID 25510870)
- [2,4,4'-trichlorobiphenyl co-treated with 2,5,2',5'-tetrachlorobiphenyl co-treated with 2,4,5,2',5'-pentachlorobiphenyl co-treated with 2,2',3',4,4',5-hexachlorobiphenyl co-treated with 2,4,5,2',4',5'-hexachlorobiphenyl co-treated with PCB 180] results in decreased expression of IL23A mRNA (PMID 25510870)
- [2,4,4'-trichlorobiphenyl co-treated with 2,5,2',5'-tetrachlorobiphenyl co-treated with 2,4,5,2',5'-pentachlorobiphenyl co-treated with 2,2',3',4,4',5-hexachlorobiphenyl co-treated with 2,4,5,2',4',5'-hexachlorobiphenyl co-treated with PCB 180] results in increased expression of IL2RA mRNA (PMID 25510870)
- [2,4,4'-trichlorobiphenyl co-treated with 2,5,2',5'-tetrachlorobiphenyl co-treated with 2,4,5,2',5'-pentachlorobiphenyl co-treated with 2,2',3',4,4',5-hexachlorobiphenyl co-treated with 2,4,5,2',4',5'-hexachlorobiphenyl co-treated with PCB 180] results in increased expression of IL2RB mRNA (PMID 25510870)
- [2,4,4'-trichlorobiphenyl co-treated with 2,5,2',5'-tetrachlorobiphenyl co-treated with 2,4,5,2',5'-pentachlorobiphenyl co-treated with 2,2',3',4,4',5-hexachlorobiphenyl co-treated with 2,4,5,2',4',5'-hexachlorobiphenyl co-treated with PCB 180] results in decreased expression of IL4RA mRNA (PMID 25510870)
- [2,4,5,2',4',5'-hexachlorobiphenyl co-treated with PCB 180 co-treated with 2,4,5,2',5'-pentachlorobiphenyl] inhibits the reaction [Lipopolysaccharides results in increased expression of IL6 mRNA] (PMID 26141388)
- [2,4,5,2',4',5'-hexachlorobiphenyl co-treated with PCB 180 co-treated with 2,4,5,2',5'-pentachlorobiphenyl] inhibits the reaction [Lipopolysaccharides results in increased secretion of IL6 protein] (PMID 26141388)
- [2,4,5,2',4',5'-hexachlorobiphenyl co-treated with PCB 180] inhibits the reaction [Lipopolysaccharides results in increased expression of IL6 mRNA] (PMID 26141388)
- [2,4,5,2',4',5'-hexachlorobiphenyl co-treated with PCB 180] inhibits the reaction [Lipopolysaccharides results in increased secretion of IL6 protein] (PMID 26141388)
- [2,4,5,2',4',5'-hexachlorobiphenyl co-treated with PCB 180] results in increased expression of IL6 mRNA (PMID 24978599)
- 2,4,5,2',4',5'-hexachlorobiphenyl inhibits the reaction [Lipopolysaccharides results in increased expression of IL6 mRNA] (PMID 26141388)
- 2,4,5,2',4',5'-hexachlorobiphenyl inhibits the reaction [Lipopolysaccharides results in increased secretion of IL6 protein] (PMID 26141388)
- [2,4,5,2',5'-pentachlorobiphenyl co-treated with 2,4,5,2',4',5'-hexachlorobiphenyl co-treated with PCB 180] results in increased expression of IL6 mRNA (PMID 24978599)
- [2,4,5,2',5'-pentachlorobiphenyl co-treated with 2,4,5,2',4',5'-hexachlorobiphenyl] inhibits the reaction [Lipopolysaccharides results in increased expression of IL6 mRNA] (PMID 26141388)
- [2,4,5,2',5'-pentachlorobiphenyl co-treated with 2,4,5,2',4',5'-hexachlorobiphenyl] inhibits the reaction [Lipopolysaccharides results in increased secretion of IL6 protein] (PMID 26141388)
- [2,4,4'-trichlorobiphenyl co-treated with 2,5,2',5'-tetrachlorobiphenyl co-treated with 2,4,5,2',5'-pentachlorobiphenyl co-treated with 2,2',3',4,4',5-hexachlorobiphenyl co-treated with 2,4,5,2',4',5'-hexachlorobiphenyl co-treated with PCB 180] results in decreased expression of IL7 mRNA (PMID 25510870)
- [2,4,4'-trichlorobiphenyl co-treated with 2,5,2',5'-tetrachlorobiphenyl co-treated with 2,4,5,2',5'-pentachlorobiphenyl co-treated with 2,2',3',4,4',5-hexachlorobiphenyl co-treated with 2,4,5,2',4',5'-hexachlorobiphenyl co-treated with PCB 180] results in decreased expression of ILRUN mRNA (PMID 25510870)
- [2,4,4'-trichlorobiphenyl co-treated with 2,5,2',5'-tetrachlorobiphenyl co-treated with 2,4,5,2',5'-pentachlorobiphenyl co-treated with 2,2',3',4,4',5-hexachlorobiphenyl co-treated with 2,4,5,2',4',5'-hexachlorobiphenyl co-treated with PCB 180] results in increased expression of INCENP mRNA (PMID 25510870)
- [2,4,4'-trichlorobiphenyl co-treated with 2,5,2',5'-tetrachlorobiphenyl co-treated with 2,4,5,2',5'-pentachlorobiphenyl co-treated with 2,2',3',4,4',5-hexachlorobiphenyl co-treated with 2,4,5,2',4',5'-hexachlorobiphenyl co-treated with PCB 180] results in increased expression of ING5 mRNA (PMID 25510870)
- [2,4,4'-trichlorobiphenyl co-treated with 2,5,2',5'-tetrachlorobiphenyl co-treated with 2,4,5,2',5'-pentachlorobiphenyl co-treated with 2,2',3',4,4',5-hexachlorobiphenyl co-treated with 2,4,5,2',4',5'-hexachlorobiphenyl co-treated with PCB 180] results in decreased expression of INHBE mRNA (PMID 25510870)
- [2,4,4'-trichlorobiphenyl co-treated with 2,5,2',5'-tetrachlorobiphenyl co-treated with 2,4,5,2',5'-pentachlorobiphenyl co-treated with 2,2',3',4,4',5-hexachlorobiphenyl co-treated with 2,4,5,2',4',5'-hexachlorobiphenyl co-treated with PCB 180] results in increased expression of INO80D mRNA (PMID 25510870)
- [2,4,4'-trichlorobiphenyl co-treated with 2,5,2',5'-tetrachlorobiphenyl co-treated with 2,4,5,2',5'-pentachlorobiphenyl co-treated with 2,2',3',4,4',5-hexachlorobiphenyl co-treated with 2,4,5,2',4',5'-hexachlorobiphenyl co-treated with PCB 180] results in decreased expression of INPP4A mRNA (PMID 25510870)
- [2,4,4'-trichlorobiphenyl co-treated with 2,5,2',5'-tetrachlorobiphenyl co-treated with 2,4,5,2',5'-pentachlorobiphenyl co-treated with 2,2',3',4,4',5-hexachlorobiphenyl co-treated with 2,4,5,2',4',5'-hexachlorobiphenyl co-treated with PCB 180] results in decreased expression of INPP5A mRNA (PMID 25510870)
- [Dietary Sucrose co-treated with Dietary Fats co-treated with bisphenol A co-treated with Diethylhexyl Phthalate co-treated with Tetrachlorodibenzodioxin co-treated with 2,4,5,2',4',5'-hexachlorobiphenyl] results in increased secretion of INS1 protein (PMID 30722647)
- [Tetrachlorodibenzodioxin co-treated with 2,4,5,2',4',5'-hexachlorobiphenyl co-treated with Diethylhexyl Phthalate co-treated with bisphenol A] inhibits the reaction [Estrogens deficiency results in increased secretion of INS1 protein] (PMID 29175711)
- [Tetrachlorodibenzodioxin co-treated with 2,4,5,2',4',5'-hexachlorobiphenyl co-treated with Diethylhexyl Phthalate co-treated with bisphenol A] results in decreased expression of INSIG1 mRNA (PMID 28433925)
- [Tetrachlorodibenzodioxin co-treated with 2,4,5,2',4',5'-hexachlorobiphenyl co-treated with Diethylhexyl Phthalate co-treated with bisphenol A] results in decreased expression of INSIG2 mRNA (PMID 28433925)
- Tetrachlorodibenzodioxin inhibits the reaction [2,4,5,2',4',5'-hexachlorobiphenyl results in increased expression of INSIG2 mRNA] (PMID 21851831)
- [2,4,4'-trichlorobiphenyl co-treated with 2,5,2',5'-tetrachlorobiphenyl co-treated with 2,4,5,2',5'-pentachlorobiphenyl co-treated with 2,2',3',4,4',5-hexachlorobiphenyl co-treated with 2,4,5,2',4',5'-hexachlorobiphenyl co-treated with PCB 180] results in increased expression of INSM1 mRNA (PMID 25510870)
- [2,4,4'-trichlorobiphenyl co-treated with 2,5,2',5'-tetrachlorobiphenyl co-treated with 2,4,5,2',5'-pentachlorobiphenyl co-treated with 2,2',3',4,4',5-hexachlorobiphenyl co-treated with 2,4,5,2',4',5'-hexachlorobiphenyl co-treated with PCB 180] results in increased expression of INSM2 mRNA (PMID 25510870)
- [Tetrachlorodibenzodioxin co-treated with 2,4,5,2',4',5'-hexachlorobiphenyl co-treated with Diethylhexyl Phthalate co-treated with bisphenol A] results in increased expression of INSR mRNA (PMID 28433925)
- [2,4,4'-trichlorobiphenyl co-treated with 2,5,2',5'-tetrachlorobiphenyl co-treated with 2,4,5,2',5'-pentachlorobiphenyl co-treated with 2,2',3',4,4',5-hexachlorobiphenyl co-treated with 2,4,5,2',4',5'-hexachlorobiphenyl co-treated with PCB 180] results in increased expression of INTS11 mRNA (PMID 25510870)
- [2,4,4'-trichlorobiphenyl co-treated with 2,5,2',5'-tetrachlorobiphenyl co-treated with 2,4,5,2',5'-pentachlorobiphenyl co-treated with 2,2',3',4,4',5-hexachlorobiphenyl co-treated with 2,4,5,2',4',5'-hexachlorobiphenyl co-treated with PCB 180] results in increased expression of INTS7 mRNA (PMID 25510870)
- [2,4,4'-trichlorobiphenyl co-treated with 2,5,2',5'-tetrachlorobiphenyl co-treated with 2,4,5,2',5'-pentachlorobiphenyl co-treated with 2,2',3',4,4',5-hexachlorobiphenyl co-treated with 2,4,5,2',4',5'-hexachlorobiphenyl co-treated with PCB 180] results in increased expression of INTU mRNA (PMID 25510870)
- [2,4,4'-trichlorobiphenyl co-treated with 2,5,2',5'-tetrachlorobiphenyl co-treated with 2,4,5,2',5'-pentachlorobiphenyl co-treated with 2,2',3',4,4',5-hexachlorobiphenyl co-treated with 2,4,5,2',4',5'-hexachlorobiphenyl co-treated with PCB 180] results in decreased expression of IPCEF1 mRNA (PMID 25510870)
- [2,4,4'-trichlorobiphenyl co-treated with 2,5,2',5'-tetrachlorobiphenyl co-treated with 2,4,5,2',5'-pentachlorobiphenyl co-treated with 2,2',3',4,4',5-hexachlorobiphenyl co-treated with 2,4,5,2',4',5'-hexachlorobiphenyl co-treated with PCB 180] results in decreased expression of IPW mRNA (PMID 25510870)
- [2,4,4'-trichlorobiphenyl co-treated with 2,5,2',5'-tetrachlorobiphenyl co-treated with 2,4,5,2',5'-pentachlorobiphenyl co-treated with 2,2',3',4,4',5-hexachlorobiphenyl co-treated with 2,4,5,2',4',5'-hexachlorobiphenyl co-treated with PCB 180] results in increased expression of IQGAP3 mRNA (PMID 25510870)
- [2,4,4'-trichlorobiphenyl co-treated with 2,5,2',5'-tetrachlorobiphenyl co-treated with 2,4,5,2',5'-pentachlorobiphenyl co-treated with 2,2',3',4,4',5-hexachlorobiphenyl co-treated with 2,4,5,2',4',5'-hexachlorobiphenyl co-treated with PCB 180] results in decreased expression of IQSEC3 mRNA (PMID 25510870)
- [2,4,4'-trichlorobiphenyl co-treated with 2,5,2',5'-tetrachlorobiphenyl co-treated with 2,4,5,2',5'-pentachlorobiphenyl co-treated with 2,2',3',4,4',5-hexachlorobiphenyl co-treated with 2,4,5,2',4',5'-hexachlorobiphenyl co-treated with PCB 180] results in decreased expression of IRAG1 mRNA (PMID 25510870)
- [2,4,4'-trichlorobiphenyl co-treated with 2,5,2',5'-tetrachlorobiphenyl co-treated with 2,4,5,2',5'-pentachlorobiphenyl co-treated with 2,2',3',4,4',5-hexachlorobiphenyl co-treated with 2,4,5,2',4',5'-hexachlorobiphenyl co-treated with PCB 180] results in decreased expression of IRAK2 mRNA (PMID 25510870)
- 2,4,5,2',4',5'-hexachlorobiphenyl inhibits the reaction [Tetrachlorodibenzodioxin results in increased expression of IRF8 mRNA] (PMID 21851831)
- [Tetrachlorodibenzodioxin co-treated with 2,4,5,2',4',5'-hexachlorobiphenyl co-treated with Diethylhexyl Phthalate co-treated with bisphenol A] results in decreased expression of IRS1 mRNA (PMID 28433925)
- [Tetrachlorodibenzodioxin co-treated with 2,4,5,2',4',5'-hexachlorobiphenyl co-treated with Diethylhexyl Phthalate co-treated with bisphenol A] results in decreased expression of IRS2 mRNA (PMID 28433925)
- [2,4,4'-trichlorobiphenyl co-treated with 2,5,2',5'-tetrachlorobiphenyl co-treated with 2,4,5,2',5'-pentachlorobiphenyl co-treated with 2,2',3',4,4',5-hexachlorobiphenyl co-treated with 2,4,5,2',4',5'-hexachlorobiphenyl co-treated with PCB 180] results in decreased expression of IRS3 mRNA (PMID 25510870)
- [2,4,4'-trichlorobiphenyl co-treated with 2,5,2',5'-tetrachlorobiphenyl co-treated with 2,4,5,2',5'-pentachlorobiphenyl co-treated with 2,2',3',4,4',5-hexachlorobiphenyl co-treated with 2,4,5,2',4',5'-hexachlorobiphenyl co-treated with PCB 180] results in decreased expression of ISCA1 mRNA (PMID 25510870)
- [2,4,4'-trichlorobiphenyl co-treated with 2,5,2',5'-tetrachlorobiphenyl co-treated with 2,4,5,2',5'-pentachlorobiphenyl co-treated with 2,2',3',4,4',5-hexachlorobiphenyl co-treated with 2,4,5,2',4',5'-hexachlorobiphenyl co-treated with PCB 180] results in decreased expression of ISM2 mRNA (PMID 25510870)
- [2,4,4'-trichlorobiphenyl co-treated with 2,5,2',5'-tetrachlorobiphenyl co-treated with 2,4,5,2',5'-pentachlorobiphenyl co-treated with 2,2',3',4,4',5-hexachlorobiphenyl co-treated with 2,4,5,2',4',5'-hexachlorobiphenyl co-treated with PCB 180] results in increased expression of ITGA4 mRNA (PMID 25510870)
- [2,4,4'-trichlorobiphenyl co-treated with 2,5,2',5'-tetrachlorobiphenyl co-treated with 2,4,5,2',5'-pentachlorobiphenyl co-treated with 2,2',3',4,4',5-hexachlorobiphenyl co-treated with 2,4,5,2',4',5'-hexachlorobiphenyl co-treated with PCB 180] results in decreased expression of ITGAD mRNA (PMID 25510870)
- [2,4,4'-trichlorobiphenyl co-treated with 2,5,2',5'-tetrachlorobiphenyl co-treated with 2,4,5,2',5'-pentachlorobiphenyl co-treated with 2,2',3',4,4',5-hexachlorobiphenyl co-treated with 2,4,5,2',4',5'-hexachlorobiphenyl co-treated with PCB 180] results in decreased expression of ITPKA mRNA (PMID 25510870)
- [2,4,4'-trichlorobiphenyl co-treated with 2,5,2',5'-tetrachlorobiphenyl co-treated with 2,4,5,2',5'-pentachlorobiphenyl co-treated with 2,2',3',4,4',5-hexachlorobiphenyl co-treated with 2,4,5,2',4',5'-hexachlorobiphenyl co-treated with PCB 180] results in decreased expression of ITPR1 mRNA (PMID 25510870)
- [2,4,4'-trichlorobiphenyl co-treated with 2,5,2',5'-tetrachlorobiphenyl co-treated with 2,4,5,2',5'-pentachlorobiphenyl co-treated with 2,2',3',4,4',5-hexachlorobiphenyl co-treated with 2,4,5,2',4',5'-hexachlorobiphenyl co-treated with PCB 180] results in decreased expression of ITPRID1 mRNA (PMID 25510870)
- [2,4,4'-trichlorobiphenyl co-treated with 2,5,2',5'-tetrachlorobiphenyl co-treated with 2,4,5,2',5'-pentachlorobiphenyl co-treated with 2,2',3',4,4',5-hexachlorobiphenyl co-treated with 2,4,5,2',4',5'-hexachlorobiphenyl co-treated with PCB 180] results in increased expression of ITSN1 mRNA (PMID 25510870)
- [2,4,4'-trichlorobiphenyl co-treated with 2,5,2',5'-tetrachlorobiphenyl co-treated with 2,4,5,2',5'-pentachlorobiphenyl co-treated with 2,2',3',4,4',5-hexachlorobiphenyl co-treated with 2,4,5,2',4',5'-hexachlorobiphenyl co-treated with PCB 180] results in increased expression of IWS1 mRNA (PMID 25510870)
- [2,4,4'-trichlorobiphenyl co-treated with 2,5,2',5'-tetrachlorobiphenyl co-treated with 2,4,5,2',5'-pentachlorobiphenyl co-treated with 2,2',3',4,4',5-hexachlorobiphenyl co-treated with 2,4,5,2',4',5'-hexachlorobiphenyl co-treated with PCB 180] results in decreased expression of JPH1 mRNA (PMID 25510870)
- [2,4,4'-trichlorobiphenyl co-treated with 2,5,2',5'-tetrachlorobiphenyl co-treated with 2,4,5,2',5'-pentachlorobiphenyl co-treated with 2,2',3',4,4',5-hexachlorobiphenyl co-treated with 2,4,5,2',4',5'-hexachlorobiphenyl co-treated with PCB 180] results in decreased expression of JPH3 mRNA (PMID 25510870)
- [2,4,4'-trichlorobiphenyl co-treated with 2,5,2',5'-tetrachlorobiphenyl co-treated with 2,4,5,2',5'-pentachlorobiphenyl co-treated with 2,2',3',4,4',5-hexachlorobiphenyl co-treated with 2,4,5,2',4',5'-hexachlorobiphenyl co-treated with PCB 180] results in decreased expression of KALRN mRNA (PMID 25510870)
- [2,4,4'-trichlorobiphenyl co-treated with 2,5,2',5'-tetrachlorobiphenyl co-treated with 2,4,5,2',5'-pentachlorobiphenyl co-treated with 2,2',3',4,4',5-hexachlorobiphenyl co-treated with 2,4,5,2',4',5'-hexachlorobiphenyl co-treated with PCB 180] results in increased expression of KANTR mRNA (PMID 25510870)
- [2,4,4'-trichlorobiphenyl co-treated with 2,5,2',5'-tetrachlorobiphenyl co-treated with 2,4,5,2',5'-pentachlorobiphenyl co-treated with 2,2',3',4,4',5-hexachlorobiphenyl co-treated with 2,4,5,2',4',5'-hexachlorobiphenyl co-treated with PCB 180] results in increased expression of KAT14 mRNA (PMID 25510870)
- [2,4,4'-trichlorobiphenyl co-treated with 2,5,2',5'-tetrachlorobiphenyl co-treated with 2,4,5,2',5'-pentachlorobiphenyl co-treated with 2,2',3',4,4',5-hexachlorobiphenyl co-treated with 2,4,5,2',4',5'-hexachlorobiphenyl co-treated with PCB 180] results in decreased expression of KBTBD12 mRNA (PMID 25510870)
- [2,4,4'-trichlorobiphenyl co-treated with 2,5,2',5'-tetrachlorobiphenyl co-treated with 2,4,5,2',5'-pentachlorobiphenyl co-treated with 2,2',3',4,4',5-hexachlorobiphenyl co-treated with 2,4,5,2',4',5'-hexachlorobiphenyl co-treated with PCB 180] results in decreased expression of KCNAB2 mRNA (PMID 25510870)
- [2,4,4'-trichlorobiphenyl co-treated with 2,5,2',5'-tetrachlorobiphenyl co-treated with 2,4,5,2',5'-pentachlorobiphenyl co-treated with 2,2',3',4,4',5-hexachlorobiphenyl co-treated with 2,4,5,2',4',5'-hexachlorobiphenyl co-treated with PCB 180] results in decreased expression of KCNC3 mRNA (PMID 25510870)
- [2,4,4'-trichlorobiphenyl co-treated with 2,5,2',5'-tetrachlorobiphenyl co-treated with 2,4,5,2',5'-pentachlorobiphenyl co-treated with 2,2',3',4,4',5-hexachlorobiphenyl co-treated with 2,4,5,2',4',5'-hexachlorobiphenyl co-treated with PCB 180] results in decreased expression of KCND2 mRNA (PMID 25510870)
- [2,4,4'-trichlorobiphenyl co-treated with 2,5,2',5'-tetrachlorobiphenyl co-treated with 2,4,5,2',5'-pentachlorobiphenyl co-treated with 2,2',3',4,4',5-hexachlorobiphenyl co-treated with 2,4,5,2',4',5'-hexachlorobiphenyl co-treated with PCB 180] results in decreased expression of KCND3 mRNA (PMID 25510870)
- [2,4,4'-trichlorobiphenyl co-treated with 2,5,2',5'-tetrachlorobiphenyl co-treated with 2,4,5,2',5'-pentachlorobiphenyl co-treated with 2,2',3',4,4',5-hexachlorobiphenyl co-treated with 2,4,5,2',4',5'-hexachlorobiphenyl co-treated with PCB 180] results in decreased expression of KCNE2 mRNA (PMID 25510870)
- [2,4,4'-trichlorobiphenyl co-treated with 2,5,2',5'-tetrachlorobiphenyl co-treated with 2,4,5,2',5'-pentachlorobiphenyl co-treated with 2,2',3',4,4',5-hexachlorobiphenyl co-treated with 2,4,5,2',4',5'-hexachlorobiphenyl co-treated with PCB 180] results in decreased expression of KCNG2 mRNA (PMID 25510870)
- [2,4,4'-trichlorobiphenyl co-treated with 2,5,2',5'-tetrachlorobiphenyl co-treated with 2,4,5,2',5'-pentachlorobiphenyl co-treated with 2,2',3',4,4',5-hexachlorobiphenyl co-treated with 2,4,5,2',4',5'-hexachlorobiphenyl co-treated with PCB 180] results in decreased expression of KCNG4 mRNA (PMID 25510870)
- [2,4,4'-trichlorobiphenyl co-treated with 2,5,2',5'-tetrachlorobiphenyl co-treated with 2,4,5,2',5'-pentachlorobiphenyl co-treated with 2,2',3',4,4',5-hexachlorobiphenyl co-treated with 2,4,5,2',4',5'-hexachlorobiphenyl co-treated with PCB 180] results in decreased expression of KCNIP4 mRNA (PMID 25510870)
- [2,4,4'-trichlorobiphenyl co-treated with 2,5,2',5'-tetrachlorobiphenyl co-treated with 2,4,5,2',5'-pentachlorobiphenyl co-treated with 2,2',3',4,4',5-hexachlorobiphenyl co-treated with 2,4,5,2',4',5'-hexachlorobiphenyl co-treated with PCB 180] results in decreased expression of KCNJ13 mRNA (PMID 25510870)
